COX7B2 (Homo sapiens): relations recorded in Recon X
These relations were computed from reaction records, so a cited paper may support only one of the underlying steps.

COX7B2 catalyses a step that follows the step catalysed by ALDH1B1 [PMID 10453733, 10869362, 11047755, 12241082]; ALDH2 [PMID 10453733, 10869362, 11047755, 12241082]; ALDH3A2 [PMID 10453733, 10869362, 11047755, 12241082]; ALDH7A1 [PMID 10453733, 10869362, 11047755, 12241082]; ALDH9A1 [PMID 10453733, 10869362, 11047755, 12241082]; CYB5D1 [PMID 10869362, 12241082, 18831974]; SUOX [PMID 10869362, 12241082, 14729666]; VNN1 [PMID 10453733, 10869362, 11047755, 12241082]; VNN2 [PMID 10453733, 10869362, 11047755, 12241082]; VNN3P [PMID 10453733, 10869362, 11047755, 12241082].
COX7B2 catalyses a step that precedes the step catalysed by ALDH1B1 [PMID 10453733, 10869362, 11047755, 12241082]; ALDH2 [PMID 10453733, 10869362, 11047755, 12241082]; ALDH3A2 [PMID 10453733, 10869362, 11047755, 12241082]; ALDH7A1 [PMID 10453733, 10869362, 11047755, 12241082]; ALDH9A1 [PMID 10453733, 10869362, 11047755, 12241082]; CYB5D1 [PMID 10869362, 12241082, 18831974]; SOD2 [PMID 9376114, 10869362, 12241082, 12649272]; SUOX [PMID 10869362, 12241082, 14729666]; VNN1 [PMID 10453733, 10869362, 11047755, 12241082]; VNN2 [PMID 10453733, 10869362, 11047755, 12241082]; VNN3P [PMID 10453733, 10869362, 11047755, 12241082].
COX7B2 controls consumption of ferrocytochrome c [PMID 10869362, 12241082].
COX7B2 controls production of ferricytochrome c [PMID 10869362, 12241082]; superoxide [PMID 10869362, 12241082].
COX7B2 is in a complex with COX4I1; COX4I2; COX5A; COX5B; COX6A1; COX6A2; COX6B1; COX6B2; COX6C; COX7A1; COX7A2; COX7A2L; COX7B; COX7C; COX8A; COX8C.